A lipid-related gene of Homo sapiens (LIPID MAPS Proteome Database).

EC Number: 1.14.14.1
Summary: This gene encodes a member of the cytochrome P450 superfamily of enzymes. The cytochrome P450 proteins are monooxygenases which catalyze many reactions involved in drug metabolism and synthesis of cholesterol, steroids and other lipids. This protein localizes to the endoplasmic reticulum. Although its endogenous substrate has not been determined, it is known to metabolize 4-(methylnitrosamino)-1-(3-pyridyl)-1-butanone, a major nitrosamine specific to tobacco. This gene is part of a large cluster of cytochrome P450 genes from the CYP2A, CYP2B and CYP2F subfamilies on chromosome 19q. [provided by RefSeq, Jul 2008]
Biophysicochemical Properties: Kinetic parameters: KM=10.7 uM for phenacetin ;
Catalytic Activity: RH + reduced flavoprotein + O(2) = ROH + oxidized flavoprotein + H(2)O.
Cofactor: Name=heme; Xref=ChEBI
Function: Exhibits a coumarin 7-hydroxylase activity. Active in the metabolic activation of hexamethylphosphoramide, N,N- dimethylaniline, 2'-methoxyacetophenone, N- nitrosomethylphenylamine, and the tobacco-specific carcinogen, 4- (methylnitrosamino)-1-(3-pyridyl)-1-butanone. Possesses phenacetin O-deethylation activity.
Similarity: Belongs to the cytochrome P450 family.
Subcellular Location: Endoplasmic reticulum membrane; Peripheral membrane protein. Microsome membrane; Peripheral membrane protein.
Tissue Specificity: Expressed in liver and a number of extrahepatic tissues, including nasal mucosa, lung, trachea, brain, mammary gland, prostate, testis, and uterus, but not in heart, kidney, bone marrow, colon, small intestine, spleen, stomach, thymus, or skeletal muscle.
KEGG pathways: Chemical carcinogenesis
Reactome pathways: Aflatoxin activation and detoxification
GO function: heme binding (IDA); iron ion binding (IEA)
GO process: small molecule metabolic process (TAS); xenobiotic metabolic process (TAS)
GO component: endoplasmic reticulum membrane (TAS); Faromatase activity (IEA)
Domains: Cytochrome P450; Cytochrome P450, conserved site; Cytochrome P450, E-class, group I; Cytochrome P450, E-class, group I, CYP2A-like

The entry described above is CYP2A13, cytochrome P450, family 2, subfamily A, polypeptide 13 (Homo sapiens).